A KEGG ortholog group

## Functional classification
* KEGG Orthology (KO) > Brite Hierarchies > Viral protein families > Viral fusion proteins
* Viral fusion proteins > Class I fusion proteins > Metazoa

The ortholog described above: endogenous retrovirus group 3 member 1 Env polyprotein
KEGG ortholog K24615
Symbol: ERV3-1

## Genes in model organisms
* Homo sapiens (human): ERV3-1

## References
* Cohen M et al. The nucleotide sequence of the env gene from the human provirus ERV3 and isolation and characterization of an ERV3-specific cDNA. Virology 147:449-58 (1985) PMID:3840930
* Venables PJ et al. Abundance of an endogenous retroviral envelope protein in placental trophoblasts suggests a biological function. Virology 211:589-92 (1995) PMID:7645262
